MLF1 (myeloid leukemia factor 1)
Signalling relations curated in SPIKE. Organism: Homo sapiens.

- Interacts with: GRIK5 (IP) [PMID 16169070]; MAGEA11 (IP) [PMID 16189514]; YWHAZ [PMID 12176995]; NRBP1 (IP) [PMID 16189514]